MACROH2A2 (macroH2A.2 histone)
Homo sapiens, PhosphoSitePlus regulatory sites

Protein type: DNA-binding
UniProt: Q9P0M6

Modified sites with a known effect (1):
- K12 ubiquitylation: SGKKKMSkLSRSARA | domain Histone | function: intracellular localization | process: DNA repair, induced | note: recruiting downstream DNA repair proteins to DNA breaks | PMID 32424115
